EC 3.2.1.26: beta-fructofuranosidase (BRENDA) (part 22 of 22)
Reaction: raffinose + H2O = beta-D-fructofuranose + 6-O alpha-D-galactopyranosyl-alpha-D-glucopyranose

Temperature Range [°C]:
- 40 90 40°C: about 35% of maximal activity, 90°C: about 30% of maximal activity; Cyberlindnera jadinii [Iizuka 1979]

Temperature Stability [°C]:
- 50 pH 4.5, 15 min, stable; Cyberlindnera jadinii [Iizuka 1979]

pH Range:
- 3 7 pH 3.0: about 90% of maximal activity, pH 7.0: about 30% of maximal activity; Cyberlindnera jadinii [Iizuka 1979]

Organism:
- japonica cv. Nipponbsare wild-type, F2 mutant from a cross of Oscyt-inv1 mutant with Oryza saliva induce cv. Kasalath wild-type; Oryza sativa [Jia 2008]

Specific activity (µmol/min/mg):
- mutant with 11.4% reduced neutral invertase activity compared to wild-type, with higher sucrose and lower glucose (-10% in leaves, -22% in roots) and fructose (-12% in leaves, -21% in roots) contents in 14-day-old mutant plants than in wild-type, part of the mutant phenotype is due to glucose deficit, mutant morphology phenotype is not fully expressed in 3% glucose medium; Oryza sativa [Jia 2008]

References:
[Iizuka 1979] Iizuka, M.; Yamamoto, T. Chemical physicochemical properties of invertase of Candida utilis (1979), Agric. Biol. Chem., 43, 217-222.
[Jia 2008] Jia, L.; Zhang, B.; Mao, C.; Li, J.; Wu, Y.; Wu, P.; Wu, Z. OsCYT-INV1 for alkaline/neutral invertase is involved in root cell development and reproductivity in rice (Oryza sativa L.) (2008), Planta, 228, 51-59.